Organism: Homo sapiens
Modification: phosphorylation

Substrates and sites (the sources may list a subunit or partner of the modifying enzyme):
- BCAR1: Tyr128 [REACH, SIGNOR; PMID 22710723]

Enzyme: PTPN14
Protein name: Tyrosine-protein phosphatase non-receptor type 14